FTSJ3 (FtsJ homolog 3 (E. coli))
Signalling relations curated in SPIKE. Organism: Homo sapiens.

Interacts with: MAGEB4 (IP) [PMID 16189514]; SAT1 (IP) [PMID 16189514]; DDX56 (IP) [PMID 17353931]